Tubulin polymerization promoting proteins
Organism: Homo sapiens
Source: HGNC, mainclass

Members (3):
- TPPP, TPPP2, TPPP3